PHF3 (Homo sapiens): relations recorded in Comparative Toxicogenomics Database
This database curates links between chemicals and genes. Its gene-to-gene pairs are inferred by rule, often only because both genes are linked to the same chemical, so the cited papers may not show a direct effect.

PHF3 has its expression controlled by NOG [PMID 27188386].
PHF3 has its state changed by AQP7 [PMID 11972053, 32406909]; AQP9 [PMID 11972053, 19341753, 32406909]; AS3MT [PMID 28537708, 32406909]; CTSL [PMID 23968587, 32406909]; GSTO1 [PMID 16930657, 32406909]; OGA; PNP [PMID 12928150, 19248796, 32406909]; SLCO1B1 [PMID 16479312, 32406909].
PHF3 is affected by FR900359 [PMID 37730182]; Nicotine [PMID 16949557]; Resveratrol [PMID 23557933]; Selenium [PMID 19244175]; Vitamin E [PMID 19244175]; aristolochic acid A [PMID 33212167]; arsenite(3-) [PMID 32406909]; benzo[a]pyrene [PMID 27901495]; benzo[a]pyrene diol epoxide I [PMID 19150397, 26238291]; bisphenol A [PMID 25181051, 26063408, 29275510, 30816183, 31601247, 32528016]; caffeine [PMID 35688186]; clorgyline [PMID 19691856]; diuron [PMID 35967413]; dorsomorphin [PMID 27188386]; doxorubicin [PMID 29803840]; enzyme inhibitor [PMID 23301498]; fulvestrant [PMID 31601247]; leflunomide [PMID 28988120]; melphalan [PMID 22363485]; perfluorooctane-1-sulfonic acid [PMID 27153767]; phenobarbital [PMID 19159669]; quercetin [PMID 35688186]; ribonucleotide; testosterone enanthate [PMID 17440010]; trichostatin A [PMID 26272509, 27188386, 28542535].
PHF3 is affected by valproic acid [PMID 23179753, 27188386, 28001369].
PHF3 is in a complex with G3BP1.